Pathway figure: Reconstructed model for polarity control and apical branching in A
Paper: Reconstruction of Signaling Networks Regulating Fungal Morphogenesis by Transcriptomics  . Vera Meyer, et al. Eukaryot Cell. 2009 Nov;8(11):1677-1691. PMC2772408, F8

Caption: A reconstructed model for polarity control and apical branching in A. niger. The model rests on transcriptomic and phenotypic data obtained from ramosa-1 mutant and wild-type A. niger (this work and references and ), as well as on assumptions deduced from conserved mechanisms in yeast and mammalian systems (see Discussion for references). Basically, TORC2 exerts at least three important cellular functions. (i) TORC2 plays a crucial role in maintaining actin polarization, among other things, via calcineurin inhibition. (ii) TORC2 is essential for cell wall biosynthesis and activates PKC, the initiator kinase of the CWI pathway. (iii) TORC2 inhibits expression of oxidative stress genes under nonstressed conditions (not indicated in the figure). RmsAY447N, however, negatively interferes with A. niger TORC2 function, resulting in actin depolarization, induction of apical branch formation, and derepression of oxidative stress genes. To counteract failure of TORC2, increased synthesis of important (phospho)lipid signaling molecules takes place (reactions 1 to 6) (Table and Fig. ), resulting in (i) increased Rom2p/Rho1p activation (via PIP2) aiming to repolarize actin, (ii) reactivation of TORC2 (via PIP2), (iii) reinforced PKC activation (via DAG) and thereby amplified expression of cell wall-related genes, and (iv) repolarization of actin (via IP7).
